APOF: pathway-derived functional interactions
Reactome functional interaction network. Organism: Homo sapiens.

APOF inhibits (-) [inhibition] APOB, CETP.